# T-box(Asp) regulon

Organism: Lactobacillus delbrueckii subsp. bulgaricus ATCC BAA-365
Source: RegPrecise 3
Regulator type: RNA regulatory element
Size: 2 genes in 1 operons
Method: comparative genomics reconstruction; positions are relative to the first gene's start codon

Regulated operons:
Operon hisS-aspS
  Element: AATTATCAATGACAA... at -230 (score 37.8)
  hisS (LBUL_0812): Histidyl-tRNA synthetase (EC 6.1.1.21)
  aspS (LBUL_0813): Aspartyl-tRNA synthetase (EC 6.1.1.12)

Biological process: Amino acid metabolism
Effector: Asp-tRNA
Regulator family: RF00230
Regulog: T-box(Asp) - Lactobacillaceae
